An enzyme

## Reaction
- L-aspartate + 3 NADPH + 3 H+ + 3 O2 = (2S)- 2-nitrobutanedioate + 3 NADP+ + 4 H2O
- (1a) L-aspartate + NADPH + H+ + O2 = N-hydroxy-L-aspartate + NADP+ + H2O
- (1b) N-hydroxy-L-aspartate + NADPH + H+ + O2 = N,N-dihydroxy-L-aspartate + NADP+ + H2O
- (1c) N,N-dihydroxy-L-aspartate = (2S)-2-nitrosobutanedioate + H2O (spontaneous)
- (1d) (2S)-2-nitrosobutanedioate + NADPH + H+ + O2 = (2S)-2-nitrobutanedioate + NADP+ + H2O

## Reactions in KEGG
- L-Aspartate + 3 NADPH + 3 H+ + 3 Oxygen <=> (2S)-2-Nitrobutanedioate + 3 NADP+ + 4 H2O (R12907)
- L-Aspartate + NADPH + H+ + Oxygen <=> N-Hydroxy-L-aspartate + NADP+ + H2O (R12908)
- N-Hydroxy-L-aspartate + NADPH + H+ + Oxygen <=> N,N-Dihydroxy-L-aspartate + NADP+ + H2O (R12909)
- N,N-Dihydroxy-L-aspartate <=> (2S)-2-Nitrosobutanedioate + H2O (R12910)
- (2S)-2-Nitrosobutanedioate + NADPH + H+ + Oxygen <=> (2S)-2-Nitrobutanedioate + NADP+ + H2O (R12911)

## Substrates
- L-aspartate; NADPH; H+; O2; N-hydroxy-L-aspartate; N,N-dihydroxy-L-aspartate; (2S)-2-nitrosobutanedioate

## Products
- (2S)-2-nitrosobutanedioate; NADP+; H2O; N-hydroxy-L-aspartate; N,N-dihydroxy-L-aspartate; (2S)-2-nitrobutanedioate

## Pathways
- Biosynthesis of various antibiotics (map00998)
- Metabolic pathways (map01100)
- Biosynthesis of secondary metabolites (map01110)

The enzyme described above: L-aspartate N-monooxygenase (nitrosuccinate-forming)
EC 1.14.13.248
Class: Oxidoreductases > Acting on paired donors, with incorporation or reduction of molecular oxygen > With NADH or NADPH as one donor, and incorporation of one atom of oxygen into the other donor
Systematic name: L-aspartate,NADPH:oxygen oxidoreductase [(2S)-2-nitrobutanedioate-forming]
Also called: creE (gene name)

## Comment
- The enzyme, found in some Actinobacteria, is involved in a pathway that forms nitrite, which is subsequently used to generate a diazo group in some secondary metabolites. Requires an FAD cofactor.

## Orthologs
- L-aspartate N-monooxygenase (nitrosuccinate-forming) (creE, K25562)

## History
- EC 1.14.13.248 created 2021

## References
- Sugai Y et al. A nitrous acid biosynthetic pathway for diazo group formation in bacteria. Nat Chem Biol 12:73-5 (2016) PMID:26689788
- Hagihara R et al. Novel desferrioxamine derivatives synthesized using the secondary metabolism-specific nitrous acid biosynthetic pathway in Streptomyces davawensis. J Antibiot (Tokyo) 71:911-919 (2018) PMID:30120394
